# probable ATP-binding component of ABC transporter (PA2987); also called ycfV

Organism: Pseudomonas aeruginosa PAO1
Location: Cytoplasmic Membrane
General function: transport, lipoprotein transport, lipoprotein localization to outer membrane
Specific function: ATP binding, ATPase activity, lipoprotein transporter activity

## Gene Ontology
Component: membrane
Function: ATP binding; ATPase activity; lipoprotein transporter activity
Process: transport; lipoprotein transport; lipoprotein localization to outer membrane